# Mitochondrial pyruvate dehydrogenase complex, somatic variant
Organism: Homo sapiens
Complex Portal accession: CPX-6233
Also called: PDH complex; pyruvate dehydrogenase complex (lipoamide)
Assembly: Heterooligomer

Mitochondrial matrix enzyme that converts pyruvate to acetyl-CoA and CO2. This provides a metabolic connection between glycolysis, whose end product is pyruvate, and the tricarboxylic acid cycle, which starts with acetyl-CoA. Pyruvate dehydrogenase (PDH) activity is negatively regulated via phosphorylation of its PDHA1 subunit. In the reaction mediated by the PDH complex, pyruvate becomes covalently linked to the thiamine diphosphate (TPP) cofactor of E1 (PDHA1 and PDHB), creating 2-alpha-hydroxy-ethyl-TPP. The alpha-hydroxy group of 2-alpha-hydroxy-ethyl-TPP is subsequently oxidized, creating an acetyl group that becomes bound to the dihydrolipoyllysine group of E2 (DLAT). DLAT transfers this acetyl group to CoA to generate acetyl-CoA.

Properties: Pyruvate dehydrogenase consists of five subunits that are assembled into a large heteromultimer of 8-9 megadaltons. The core is comprised of 40 copies of DLAT (also known as E2; dihydrolipoamide acyltransferase) and 20 copies of PDHX E3-binding protein that form a pentagonal dodecahedron. Twenty copies of DLD dimers (also known as E3; dihydrolipoamide dehydrogenase) are attached to the DLAT core via the binding protein PDHX. A variable number, approximately 40 PDHA1 and PDHB (also known as E1 alpha and E1 beta, respectively) heterotetramers bind to the DLAT core.

Gene Ontology: pyruvate dehydrogenase complex (GO:0045254); dihydrolipoyl dehydrogenase activity (GO:0004148); pyruvate dehydrogenase (acetyl-transferring) activity (GO:0004739); dihydrolipoyllysine-residue acetyltransferase activity (GO:0004742); acetyl-CoA biosynthetic process from pyruvate (GO:0006086); mitochondrion (GO:0005739)

Components:
- FAD (CHEBI:16238), 40 copies
- thiamine(1+) diphosphate(3-) (CHEBI:58937)
- (R)-lipoate (CHEBI:83088), 80 copies
- PDHX (Pyruvate dehydrogenase protein X component, mitochondrial, UniProt O00330), 20 copies
- PDHA1 (Pyruvate dehydrogenase E1 component subunit alpha, somatic form, mitochondrial, UniProt P08559), 80 copies
- DLD (Dihydrolipoyl dehydrogenase, mitochondrial, UniProt P09622), 40 copies
- DLAT (Dihydrolipoyllysine-residue acetyltransferase component of pyruvate dehydrogenase complex, mitochondrial, UniProt P10515), 40 copies
- PDHB (Pyruvate dehydrogenase E1 component subunit beta, mitochondrial, UniProt P11177), 80 copies

Disease: Pyruvate dehydrogenase deficiency (PDH) [MONDO:0019169]: an enzymatic defect causing primary lactic acidosis in children. It is associated with a broad clinical spectrum ranging from fatal lactic acidosis in the newborn to chronic neurologic dysfunction with structural abnormalities in the central nervous system without systemic acidosis.
EC: 1.2.4.1, 1.8.1.4, 2.3.1.12
Rhea reactions: RHEA:19189, RHEA:15045, RHEA:17017
Reactome: R-HSA-6792587, R-HSA-70070, R-HSA-210342
PDB structures: 6cfo, 6cer, 3EXI, 3EXH, 3EXG, 3EXF, 3EXE, 2OZL, 1NI4, 2f5z, 1ZY8
Evidence: biological system reconstruction evidence based on inference from background scientific knowledge used in manual assertion (ECO:0005547)
References: PMID 19081061, PMID 19240034, PMID 24534072, PMID 29608861